Pentachlorophenol
organism not stated, Comparative Toxicogenomics Database, MeSH D010416

Pentachlorophenol results in decreased activity of protein:
- SLCO1C1 (PMID 38761188)

Interactions in context:
- Pentachlorophenol inhibits the reaction [SLCO1C1 protein results in increased uptake of Thyroxine] (PMID 38761188)
